Kulyashov2020 - Genome-Scale Metabolic Model for Geobacillus icigianus (BioModels BIOMD0000001091): Caprolactam degradation
Organism: Geobacillus icigianus
2 reactions and 6 genes.
The model assigns no subsystems; reactions are grouped by the KEGG pathway of their KEGG reaction, so a group may be only a fragment of its pathway.

reaction | equation | compartment | EC | gene rule | PMID
R06941: (S)-3-hydroxyacyl-CoA:NAD+ oxidoreductase | (3S)-3-Hydroxyadipyl-CoA + 4 H+ + NAD ⇌ NADH + 3-Oxoadipyl-CoA | cytosol | 1.1.1.157, 1.1.1.35 | (EP10_12560 and KFX35510.1 and EP10_03770 and EP10_17485) or (EP10_12560 and KFX35510.1 and EP10_03770 and EP10_17485) | -
R02233: Cyclohexylamine:oxygen oxidoreductase (deaminating) | Cyclohexanamine + H2O + O2 ⇌ Cyclohexanone + H2O2 + NH3 | cytosol | 1.4.3.12 | KFX33243.1 and EP10_09295 | -